SynGO synapse annotation of Rpl6
GO-CAM causal activity model. Organism: Mus musculus.
Rationale: PSDs were isolated from whole brains of "rats or mice" and analysed by mass spectrometry.. Experimental description: not specified

Annotated activities:
1. activity of Rpl6 [cell fractionation, mass spectrometry: PMID 15169875]
   occurs in: postsynaptic density (part of brain) [PMID 15169875]

Gene products: Rpl6